Aromatic amino acid (cpd00753) in ModelSEED biochemistry

formula C3H6NO2R, charge 0, mass 74.0; SMILES *C[C@H]([NH3+])C(=O)[O-]

Synonyms: Aromatic L-amino acid

KEGG C01021

Formed in:
- H2O + H+ + N-Acyl-aromatic-L-amino acid <=> Carboxylic acid + Aromatic amino acid (rxn40370)
Consumed in:
- 2-Oxoglutarate + Aromatic amino acid <=> L-Glutamate + Aromatic oxo acid (rxn02236, EC 2.6.1.57)
- Glyoxalate + Aromatic amino acid <=> Glycine + Aromatic oxo acid (rxn02237, EC 2.6.1.60)